5-methoxycarbonylmethyl-2-thiouridine-tRNA biosynthesis in Danio rerio (Zebrafish) (Brachydanio rerio)

Class: tRNA modification

Member: Cytoplasmic tRNA 2-thiolation protein 1, gene ctu1, UniProt Q803X1, EC 2.7.7.-
  Location: Cytoplasm
  Function: Plays a central role in 2-thiolation of mcm(5)S(2)U at tRNA wobble positions of tRNA(Lys), tRNA(Glu) and tRNA(Gln). Directly binds tRNAs and probably acts by catalyzing adenylation of tRNAs, an intermediate required for 2-thiolation. It is unclear whether it acts as a sulfurtransferase that transfers sulfur from thiocarboxylated urm1 onto the uridine of tRNAs at wobble position.
  Evidence for the pathway: by sequence model
Member: Cytoplasmic tRNA 2-thiolation protein 2, gene ctu2, UniProt Q6DC53
  Location: Cytoplasm
  Function: Plays a central role in 2-thiolation of mcm(5)S(2)U at tRNA wobble positions of tRNA(Lys), tRNA(Glu) and tRNA(Gln). May act by forming a heterodimer with ctu1/atpbd3 that ligates sulfur from thiocarboxylated urm1 onto the uridine of tRNAs at wobble position.
  Evidence for the pathway: by sequence model
Member: Elongator complex protein 2, gene elp2, UniProt Q05AM5
  Location: Cytoplasm. Nucleus
  Function: Component of the elongator complex which is required for multiple tRNA modifications, including mcm5U (5-methoxycarbonylmethyl uridine), mcm5s2U (5-methoxycarbonylmethyl-2-thiouridine), and ncm5U (5-carbamoylmethyl uridine). The elongator complex catalyzes the formation of carboxymethyluridine in the wobble base at position 34 in tRNAs.
  Evidence for the pathway: by similarity
Member: Elongator complex protein 3, gene elp3, UniProt Q5RIC0, EC 2.3.1.311
  uridine(34) in tRNA + acetyl-CoA + S-adenosyl-L-methionine + H2O => 5-(carboxymethyl)uridine(34) in tRNA + 5'-deoxyadenosine + L-methionine + CoA + 2 H(+) [RHEA:61020]
  Cofactors: [4Fe-4S] cluster
  Location: Cytoplasm. Nucleus
  Function: Catalytic tRNA acetyltransferase subunit of the elongator complex which is required for multiple tRNA modifications, including mcm5U (5-methoxycarbonylmethyl uridine), mcm5s2U (5-methoxycarbonylmethyl-2-thiouridine), and ncm5U (5-carbamoylmethyl uridine) (By similarity). In the elongator complex, acts as a tRNA uridine(34) acetyltransferase by mediating formation of carboxymethyluridine in the wobble base at position 34 in tRNAs (By similarity). Not a major acetyltransferase of tubulin (PubMed:22153374). Involved in neurogenesis (PubMed:18996918). Involved in somite development (PubMed:32023806).
  Evidence for the pathway: by similarity
Member: Elongator complex protein 4, gene elp4, UniProt Q566Y1
  Location: Cytoplasm. Nucleus
  Function: Component of the elongator complex which is required for multiple tRNA modifications, including mcm5U (5-methoxycarbonylmethyl uridine), mcm5s2U (5-methoxycarbonylmethyl-2-thiouridine), and ncm5U (5-carbamoylmethyl uridine). The elongator complex catalyzes the formation of carboxymethyluridine in the wobble base at position 34 in tRNAs.
  Evidence for the pathway: by similarity
Member: Elongator complex protein 5, gene elp5, UniProt A1A5V9
  Location: Nucleus. Cytoplasm
  Function: Component of the elongator complex which is required for multiple tRNA modifications, including mcm5U (5-methoxycarbonylmethyl uridine), mcm5s2U (5-methoxycarbonylmethyl-2-thiouridine), and ncm5U (5-carbamoylmethyl uridine) (By similarity). The elongator complex catalyzes the formation of carboxymethyluridine in the wobble base at position 34 in tRNAs (By similarity).
  Evidence for the pathway: by similarity
Member: Elongator complex protein 6, gene elp6, UniProt Q0P424
  Location: Cytoplasm. Nucleus
  Function: Component of the elongator complex which is required for multiple tRNA modifications, including mcm5U (5-methoxycarbonylmethyl uridine), mcm5s2U (5-methoxycarbonylmethyl-2-thiouridine), and ncm5U (5-carbamoylmethyl uridine) (By similarity). The elongator complex catalyzes formation of carboxymethyluridine in the wobble base at position 34 in tRNAs (By similarity).
  Evidence for the pathway: by similarity
Member: Adenylyltransferase and sulfurtransferase MOCS3, gene mocs3, UniProt Q8AWD2, EC 2.7.7.80, 2.8.1.11
  [molybdopterin-synthase sulfur-carrier protein]-C-terminal Gly-Gly + ATP + H(+) = [molybdopterin-synthase sulfur-carrier protein]-C-terminal Gly-Gly-AMP + diphosphate [RHEA:43616]
  [molybdopterin-synthase sulfur-carrier protein]-C-terminal Gly-Gly-AMP + S-sulfanyl-L-cysteinyl-[cysteine desulfurase] + AH2 = [molybdopterin-synthase sulfur-carrier protein]-C-terminal-Gly-aminoethanethioate + L-cysteinyl-[cysteine desulfurase] + A + AMP + 2 H(+) [RHEA:48612]
  Cofactors: Zn(2+)
  Location: Cytoplasm, cytosol
  Evidence for the pathway: by sequence model
